Biosynthesis of fosfomycin in Streptomyces fradiae

Organism: Streptomyces fradiae (NCBI taxon 1906)
Biosynthetic class: other, aminocoumarin
Locus: EU924263.1. Evidence linking the locus to the compound: Heterologous expression
Annotation: completeness complete, quality questionable.

Compounds
- fosfomycin: C3H7O4P, 138.0082 Da; moieties Phosphonate, Epoxide; SMILES C[C@H]1[C@H](O1)[P](=O)(O)O; bioactivity: antibacterial at 20.0 mg/mL; structure evidence: NMR [doi:10.1016/j.chembiol.2006.09.007]; database ids pubchem:73491

Genes, in cluster order
- ACG70810.1 (426 aa, + strand): putative membrane protein. predicted role: transport
- bioH (ACG70811.1; 260 aa, + strand): pimeloyl-CoA synthesis protein-like protein. predicted role: biosynthetic, additional; domains PF00561, Abhydrolase_6
- ACG70812.1 (165 aa, + strand): hypothetical protein
- fomR (ACG70813.1; 277 aa, + strand): transcriptional regulator
- ACG70814.1 (419 aa, - strand): hypothetical protein. predicted role: biosynthetic, additional; domain order TauD
- ACG70815.1 (363 aa, - strand): mandelate racemase-like protein. predicted role: biosynthetic, additional
- ACG70816.1 (225 aa, - strand): demethylmenaquinone methyltransferase-like protein
- ACG70817.1 (449 aa, - strand): hypothetical protein
- ACG70818.1 (312 aa, - strand): branched-chain amino acid aminotransferase-like protein. domain order Aminotran_4
- ACG70819.1 (255 aa, - strand): putative coenzyme PQQ synthesis protein c
- ACG70820.1 (333 aa, - strand): HMG-CoA lyase-like protein. predicted role: biosynthetic; domains HMGL-like
- ACG70821.1 (254 aa, - strand): succinyl-diaminopimelate desuccinylase-like protein. predicted role: biosynthetic, additional
- ACG70822.1 (440 aa, - strand): unknown
- ACG70823.1 (439 aa, - strand): putative antibiotic transport protein. predicted role: transport
- fomF (ACG70824.1; 469 aa, - strand): FomF
- fomE (ACG70825.1; 228 aa, - strand): FomE
- fom3 (ACG70826.1; 534 aa, + strand): SAM-dependent methyltransferase. predicted role: biosynthetic, additional; domains PF04055
- fom4 (ACG70827.1; 198 aa, + strand): epoxidase
- fomD (ACG70828.1; 207 aa, + strand): FomD
- fomA (ACG70829.1; 266 aa, + strand): kinase
- fomB (ACG70830.1; 330 aa, + strand): FomB
- fom1 (ACG70831.1; 435 aa, + strand): phosphoenolpyruvate phosphomutase. predicted role: biosynthetic; domains CTP_transf_like, phosphonates, PEP_mutase
- fom2 (ACG70832.1; 384 aa, + strand): phosphonopyruvate decarboxylase. predicted role: biosynthetic; domains TPP_enzyme_N, TPP_enzyme_C
- fomC (ACG70833.1; 382 aa, + strand): group III metal-dependent alcohol dehydrogenase. predicted role: biosynthetic; domains Fe-ADH
- ACG70834.1 (308 aa, - strand): putative dienelactone hydrolase
- ACG70835.1 (244 aa, + strand): putative transcriptional regulator
- phnD (ACG70836.1; 322 aa, + strand): phosphonate-binding periplasmic protein
- phnC (ACG70837.1; 265 aa, + strand): ATP-binding phosphonate ABC transporter PhnC. predicted role: transport
- phnE (ACG70838.1; 574 aa, + strand): ABC-type phosphonate permease. predicted role: transport

References: PMID 17113999, PMID 17220970, PMID 4605290, doi:10.1016/j.chembiol.2006.09.007